Reaction class: C1x-C1y:*-C1y:C1x+N2y-C1x+N1y; C2x-C1y:*-C1x:C1x+N2y-C1x+N1y; N2y-N1y:*-*:C1a+C1x+C2x-C1a+C1y+C1y
KEGG reaction class RC01586 (atom-type changes at the reaction centre, the different atoms and the matched atoms)

Substrate-product pairs:
* Cocaine / 1-Methylpyrrolinium
* 1-Methylpyrrolinium / Ecgonine methyl ester

Reactions:
* 1-Methylpyrrolinium + Benzoate <=> Cocaine (R06727)
* 1-Methylpyrrolinium <=> Ecgonine methyl ester (R08429)
